Relations of Homo sapiens MADCAM1 in Comparative Toxicogenomics Database, through Pathway Commons
This database curates links between chemicals and genes. Its gene-to-gene pairs are inferred by rule, often only because both genes are linked to the same chemical, so the cited papers may not show a direct effect.

MADCAM1 has its expression controlled by NOG [PMID 27188386].
MADCAM1 is affected by Resveratrol [PMID 23557933]; amphotericin B [PMID 28534445]; benzo[a]pyrene [PMID 27901495]; butanal [PMID 26079696]; cyclosporin A [PMID 27989131]; dorsomorphin [PMID 27188386]; entinostat [PMID 26272509, 27188386]; paracetamol [PMID 29067470]; pentanal [PMID 26079696]; silicon dioxide [PMID 25895662]; valproic acid [PMID 29154799].